Coumestrol
Gallus gallus, Comparative Toxicogenomics Database, MeSH D003375

Coumestrol binds to protein:
- ESR1 (PMID 11162928)
